EC 1.3.1.79: arogenate dehydrogenase [NAD(P)(+)]

Reaction catalysed:
- L-arogenate + NADP(+) = L-tyrosine + CO2 + NADPH
- L-arogenate + NAD(+) = L-tyrosine + CO2 + NADH
Other names: arogenic dehydrogenase; cyclohexadienyl dehydrogenase; pretyrosine dehydrogenase
Comments:
- Arogenate dehydrogenases may utilize NAD(+) (EC 1.3.1.43), NADP(+) (EC 1.3.1.78), or both (EC 1.3.1.79).
- Enzymes that can utilize both cofactors have been reported from some Proteobacteria, including Burkholderia caryophylli, Burkholderia cepacia, Pseudomonas marginata and Delftia acidovorans.
Class: Oxidoreductases (EC 1.-.-.-) > Acting on the CH-CH group of donors (EC 1.3.-.-) > With NAD(+) or NADP(+) as acceptor (EC 1.3.1.-)
Rhea reactions: L-arogenate + NAD(+) = L-tyrosine + CO2 + NADH (RHEA:12256); L-arogenate + NADP(+) = L-tyrosine + CO2 + NADPH (RHEA:15417)
